Caption: Phosphatidylinositol cycle. The synthesis of PtdIns occurs in the ER or possibly in ER-derived vesicles termed PIPEROsomes. First, glycerol 3-phosphate (G3P) is dually acylated by the actions of acyltransferases glycerol-3-phosphate O-acyltransferase (GPAT) and 1-acylglycerol-3-phosphate O-acyltransferase (LPAT), which forms lysophosphatidic acid (LPA) and produces phosphatidic acid (PA), respectively. Next, PA in the ER or the PIPEROsomes is converted to CDP-diacylglycerol (CDP-DAG) by the enzyme CDP-DAG synthases (CDS). Phosphatidylinositol synthase (PIS) in the ER of PIPEROsome catalyzes the coupling of CDP-DAG to myo-inositol to form PtdIns. Once synthesized in the ER or the ER-derived vesicles, PtdIns is delivered to the PM by the secretory pathway (not depicted) or by the actions of either nonselective (TMEM24, E-Syts) or PtdIns (Nir2, PITP). The PtdIns serves as a substrate for generating the plasmalemmal phosphoinositides. PI4,5P2 is vital to facilitate many of the plasmalemmal transactions such as signaling in response to growth factors, exocytosis, endocytosis, and the polymerization of cortical actin. The activation of PLC isoforms converts PI4,5P2 into DAG, which can then be converted back to PA by one of 10 DAG kinases. To prevent the accumulation of PA and to replenish the plasmalemmal PtdIns pool, PA is transferred back to the ER via nonvesicular lipid transport proteins. Red arrows represent metabolic reactions; blue arrows represent intracellular transport process; enzymes. DGK, diacylglycerol kinase.
Paper: Phospholipid subcellular localization and dynamics. Yanbo Yang, et al. J Biol Chem. 2018 Apr 27;293(17):6230-6240. PMC5925819, Figure 3
Pathway figure: Phosphatidylinositol cycle
